NOS1: innate immunity interactions
Curated in InnateDB. Organism: Homo sapiens.

- EGR1 interacts with NOS1 (physical association; NOS1 dna). chromatin immunoprecipitation assay, prostate cancer cell line, PMID 19032775
- NOS1 physically associates with NOS1 (physical association; NOS1 as self, NOS1 as self). comigration in gel electrophoresis, epithelial cell, embryonic kidney cell line, PMID 19364813